References for The Simian Virus 5 (Parainfluenza Virus 5) SH (SV5-SH) Family (TC 1.A.103)
============================================================

Hyser, J.M. and M.K. Estes. (2015). Pathophysiological Consequences of Calcium-Conducting Viroporins. Annu Rev Virol 2: 473-496.